Type: protein
Organism: Homo sapiens

Targets:
[this protein] up-regulates the quantity of dopamine (small molecule) by chemical modification. PMID 23940784
[this protein] up-regulates the quantity of serotonin (small molecule) by chemical modification. PMID 23940784
[this protein] up-regulates the quantity of tyramine (small molecule) by chemical modification. NBK536726
[this protein] down-regulates the quantity of 5-hydroxy-L-tryptophan (small molecule) by chemical modification. PMID 31024440
[this protein] down-regulates the quantity of L-dopa (small molecule) by chemical modification. NBK536726
[this protein] down-regulates the quantity of tyrosine (small molecule) by chemical modification. NBK536726

Regulator: DDC
Identifier: P20711
Protein name: Aromatic-L-amino-acid decarboxylase